Reactions and enzymes of one metabolic pathway
- beta-agarase (EC 3.2.1.81); extracellular agarase (EC 3.2.1.B1): agarose + H2O = neoagarotetraose + neoagarobiose
   note: This enzyme catalyzes the hydrolysis of (1→4)-β-D-galactosidic linkages in agarose, giving |FRAME: CPD-13434| as the predominant product. Also acts on (the agarose portions in the backbone of) |FRAME: Porphyrans porphyran|, but more slowly |CITS: [12970344]|. This enzyme cleaves the β-(1→4) linkages of agarose in a random manner with retention of the anomeric-bond configuration, producing β-anomers that give rise progressively to α-anomers when mutarotation takes place |CITS: [15456406]|. The end products of hydrolysis are |FRAME:CPD-13434| and |FRAME: CPD-13436| in the case of AgaA from the marine bacterium |FRAME: TAX-63186|, and |FRAME:CPD-13434| and |FRAME: CPD-13433| in the case of AgaB  |CITS: [15456406]|.; natural substrates
   ids: MetaCyc RXN-12423; SABIO-RK 12241; BRENDA BS372279
- beta-agarase (EC 3.2.1.81); extracellular agarase (EC 3.2.1.B1): agarose + H2O = neoagarohexaose + neoagarotetraose
   note: This enzyme catalyzes the hydrolysis of (1→4)-β-D-galactosidic linkages in agarose, giving |FRAME: CPD-13434| as the predominant product. Also acts on (the agarose portions in the backbone of) |FRAME: Porphyrans porphyran|, but more slowly |CITS: [12970344]|. This enzyme cleaves the β-(1→4) linkages of agarose in a random manner with retention of the anomeric-bond configuration, producing β-anomers that give rise progressively to α-anomers when mutarotation takes place |CITS: [15456406]|. The end products of hydrolysis are |FRAME:CPD-13434| and |FRAME: CPD-13436| in the case of AgaA from the marine bacterium |FRAME: TAX-63186|, and |FRAME:CPD-13434| and |FRAME: CPD-13433| in the case of AgaB  |CITS: [15456406]|.; natural substrates
   ids: MetaCyc RXN-12424; BRENDA BS391199
- beta-porphyranase (EC 3.2.1.178): porphyran + H2O = L-galactopyranose-6-sulfate-(1,3)-beta-D-galactose + neoagaro-oligosaccharide
   note: natural substrates, generic, polymer
   ids: MetaCyc RXN-12422
- alpha-neoagaro-oligosaccharide hydrolase (EC 3.2.1.159): neoagarotetraose + H2O = 3,6-anhydro-alpha-L-galactopyranose + agarotriose
   note: natural substrates
   ids: MetaCyc RXN-12427
- alpha-neoagaro-oligosaccharide hydrolase (EC 3.2.1.159): neoagarobiose + H2O = 3,6-anhydro-alpha-L-galactopyranose + D-galactopyranose
   note: natural substrates
   ids: MetaCyc RXN-12426
- alpha-neoagaro-oligosaccharide hydrolase (EC 3.2.1.159): neoagarohexaose + H2O = 3,6-anhydro-alpha-L-galactopyranose + agaropentaose
   note: natural substrates
   ids: MetaCyc RXN-12429
Gene names in square brackets are Swiss-Prot proteins with that EC number.

Pathway: porphyran degradation (MetaCyc pathway; reactions matched in BKMS-react)